Trp_leader regulon
Vibrio harveyi ATCC BAA-1116, RegPrecise 3

Biological process: Tryptophan biosynthesis
Regulator family: RF00513
Regulog: Trp_leader - Vibrionales
Regulator type: RNA regulatory element
Size: 6 genes in 1 operons
Method: comparative genomics reconstruction; positions are relative to the first gene's start codon

Regulated operons:
Operon trpE-trpG-trpD-trpC-trpB-trpA
  Element: TTGCTTGGTGGCGCA... at -228 (score 67.3)
  trpE (VIBHAR_02758): Anthranilate synthase, aminase component (EC 4.1.3.27)
  trpG (VIBHAR_02759): Anthranilate synthase, amidotransferase component (EC 4.1.3.27)
  trpD (VIBHAR_02760): Anthranilate phosphoribosyltransferase (EC 2.4.2.18)
  trpC (VIBHAR_02761): Indole-3-glycerol phosphate synthase (EC 4.1.1.48) / Phosphoribosylanthranilate isomerase (EC 5.3.1.24)
  trpB (VIBHAR_02762): Tryptophan synthase beta chain (EC 4.2.1.20)
  trpA (VIBHAR_02763): Tryptophan synthase alpha chain (EC 4.2.1.20)
